KEGG based pathway analysis of 86 genes reveals their significant role in different pathways, as shown in the figure, such as immune response pathways
RankerGUI: A Computational Framework to Compare Differential Gene Expression Profiles Using Rank Based Statistics. Amarinder Singh Thind, et al. Int J Mol Sci. 2019 Dec;20(23):6098. PMC6929103, F3

KEGG based pathway analysis of 86 genes reveals their significant role in different pathways, as shown in the figure, such as immune response pathways. A darker color represents more enrichment of the pathways, and genes are in the form of nodes.

Text mining of the figure suggests these Homo sapiens genes: PLN, EDNRA, ATP2B4, FAS, EDNRB, KDR, MEF2C, PPIF, CAV2, CAV1, PECAM1, CDH5, HLA-DRA, PTPRC, FN1, CD34, CD36, LAMA4, SPP1
